Visual perception enabled by bhlhe22 Drer
GO-CAM causal activity model. Organism: Danio rerio.
Gene products: bhlhe22

Activities:
1. activity of bhlhe22 [mutant phenotype: PMID 38363811]
   is causally upstream of or within detection of light stimulus involved in visual perception [mutant phenotype: PMID 38363811]